An enzyme

Reaction
- S-adenosyl-L-methionine + uracil54 in tRNA = S-adenosyl-L-homocysteine + 5-methyluracil54 in tRNA

Reactions in KEGG
- S-Adenosyl-L-methionine + tRNA containing uridine at position 54 <=> S-Adenosyl-L-homocysteine + tRNA containing ribothymidine at position 54 (R00594)

Substrates
- S-adenosyl-L-methionine; uracil54 in tRNA

Products
- S-adenosyl-L-homocysteine; 5-methyluracil54 in tRNA

This enzyme is tRNA (uracil54-C5)-methyltransferase.
EC 2.1.1.35
Class: Transferases > Transferring one-carbon groups > Methyltransferases
Systematic name: S-adenosyl-L-methionine:tRNA (uracil54-C5)-methyltransferase
Also called: transfer RNA uracil54 5-methyltransferase; transfer RNA uracil54 methylase; tRNA uracil54 5-methyltransferase; m5U54-methyltransferase; tRNA:m5U54-methyltransferase; RUMT; TrmA; 5-methyluridine54 tRNA methyltransferase; tRNA(uracil-54,C5)-methyltransferase; Trm2; tRNA(m5U54)methyltransferase

Comment
- Unlike this enzyme, EC 2.1.1.74 (methylenetetrahydrofolate---tRNA-(uracil54-C5)-methyltransferase (FADH2-oxidizing)), uses 5,10-methylenetetrahydrofolate and FADH2 to supply the atoms for methylation of U54 [4].

Orthologs
- tRNA (uracil-5-)-methyltransferase (TRMT2B, TRM2, K15331): human TRMT2B; budding yeast TRM2
- tRNA (uracil-5-)-methyltransferase (trmA, K00557): E. coli trmA

History
- EC 2.1.1.35 created 1972, modified 2011

References
- Bjork GR and Svensson I. Studies on microbial RNA. Fractionation of tRNA methylases from Saccharomyces cerevisiae. Eur J Biochem 9:207-15 (1969) PMID:4896260
- Greenberg R and Dudock B. Isolation and chracterization of m5U-methyltransferase from Escherichia coli. J Biol Chem 255:8296-302 (1980) PMID:6997293
- HURWITZ J et al. THE ENZYMATIC METHYLATION OF RIBONUCLEIC ACID AND DEOXYRIBONUCLEIC ACID. 3. PURIFICATION OF SOLUBLE RIBONUCLEIC ACID-METHYLATING ENZYMES. J Biol Chem 239:3462-73 (1964) PMID:14245404
- Delk AS et al. Methylenetetrahydrofolate-dependent biosynthesis of ribothymidine in transfer RNA of Streptococcus faecalis. Evidence for reduction of the 1-carbon unit by FADH2. J Biol Chem 255:4387-90 (1980) PMID:6768721
- Kealey JT et al. Enzymatic mechanism of tRNA (m5U54)methyltransferase. Biochimie 76:1133-42 (1994) PMID:7748948
- Gu X et al. Recognition of the T-arm of tRNA by tRNA (m5U54)-methyltransferase is not sequence specific. Biochemistry 35:11652-9 (1996) PMID:8794745
- Becker HF et al. Major identity determinants for enzymatic formation of ribothymidine and pseudouridine in the T psi-loop of yeast tRNAs. J Mol Biol 274:505-18 (1997) PMID:9417931
- Walbott H et al. The crystal structure of Pyrococcus abyssi tRNA (uracil-54, C5)-methyltransferase provides insights into its tRNA specificity. Nucleic Acids Res 36:4929-40 (2008) PMID:18653523
